brassinolide biosynthesis I (part 2 of 2)

Organism: Arabidopsis thaliana
Source: AraCyc PMN 17

Reaction steps (part 2 of 2):
14. 3-dehydro-6-deoxoteasterone + dioxygen + a reduced [NADPH-hemoprotein reductase] => 3-dehydro-6-hydroxyteasterone + H2O + an oxidized [NADPH-hemoprotein reductase] (EC 1.14.14; RXN-11535)
   enzyme: 3-dehydro-6-oxoteasterone 6-oxidase, encoded by CYP85A2 (AT3G30180); evidence: PMID 12529536, 18685225. Note: CYP85A2 is a multi-functional enzyme. First it was found to be a brassinosteroid C-6 oxidase [PMID 12529536]. Using a yeast transformation system, CYP85A2 was found to catalyze multiple steps in brassinosteroid biosynthesis, specifically C-6 oxidation of 6-deoxoteasterone to teasterone, 3-dehydro-6-deoxoteasterone to 3-dehydroteasterone, 6-deoxotyphasterol to typhasterol, and 6-deoxocastasterone to castasterone. CYP85A2 is a stronger C-6 oxidase than its homolog CYP85A1. In addition to be a brassinosteroid C-6 oxidase, CYP85A2 was shown to be a brassinolide synthase catalyzing the last lactonization step in brassinosteroid biosynthesis [PMID 16024588, 15710611]. In a most recent publication [PMID 18685225], CYP85A2 was found to be able to convert teasterone and typhasterol to 7-ox-teasterone and 7-ox-typhasterol respectively. It indicated that CYP85A2 also catalyzes lactonization reactions of teasterone and typhasterol. Both 7-ox-teasterone and 7-ox-typhasterol were detected in Arabidopsis and were found more active than teasterone and typhasterol on stimulating hypocotyl elongation.
   enzyme: 3-dehydro-6-deoxoteasterone 6-oxidase, encoded by CYP85A1 (AT5G38970); evidence: PMID 11402205. Note: The biosynthesis of brassinosteroids is branched two parallel pathways, the early and late C-6 oxidation pathways according to the C-6 oxidation status of the compounds. In Arabidopsis, the C-6 oxidation of many brassinosteroids (but not all) is catalyzed by a steroid-6-oxidase encoded by the AtBR6Ox gene. This protein has characteristics of cytochrome P450 (consensus heme-binding sequence, N-terminal hydrophobic anchor-domain to the endoplasmic reticulum) and is designated CYP85A1 [PMID 11402205]. This steroid -6-oxidase has a broad substrate specificity and, when expressed in yeast, can catalyze the conversion of 6-deoxoteasterone to teasterone, 3-dehydro-6-deoxoteasterone to 3-dehydroteasterone, 6-deoxothyphasterol to typhasterol and 6-deoxocastasterone to castasterone [PMID 11402205]. At the time of this review the enzyme has not been purified.
   follows step 7
15. 3-dehydro-6-hydroxyteasterone + a reduced [NADPH-hemoprotein reductase] + dioxygen => 3-dehydroteasterone + an oxidized [NADPH-hemoprotein reductase] + H2O (EC 1.14.19; RXN-16173)
   enzyme: 3-dehydro-6-hydroxyteasterone 6-dehydrogenase, encoded by CYP85A2 (AT3G30180); evidence: PMID 12529536, 18685225. Note: CYP85A2 is a multi-functional enzyme. First it was found to be a brassinosteroid C-6 oxidase [PMID 12529536]. Using a yeast transformation system, CYP85A2 was found to catalyze multiple steps in brassinosteroid biosynthesis, specifically C-6 oxidation of 6-deoxoteasterone to teasterone, 3-dehydro-6-deoxoteasterone to 3-dehydroteasterone, 6-deoxotyphasterol to typhasterol, and 6-deoxocastasterone to castasterone. CYP85A2 is a stronger C-6 oxidase than its homolog CYP85A1. In addition to be a brassinosteroid C-6 oxidase, CYP85A2 was shown to be a brassinolide synthase catalyzing the last lactonization step in brassinosteroid biosynthesis [PMID 16024588, 15710611]. In a most recent publication [PMID 18685225], CYP85A2 was found to be able to convert teasterone and typhasterol to 7-ox-teasterone and 7-ox-typhasterol respectively. It indicated that CYP85A2 also catalyzes lactonization reactions of teasterone and typhasterol. Both 7-ox-teasterone and 7-ox-typhasterol were detected in Arabidopsis and were found more active than teasterone and typhasterol on stimulating hypocotyl elongation.
   enzyme: 3-dehydro-6-hydroxyteasterone 6-dehydrogenase, encoded by CYP85A1 (AT5G38970); evidence: PMID 11402205. Note: The biosynthesis of brassinosteroids is branched two parallel pathways, the early and late C-6 oxidation pathways according to the C-6 oxidation status of the compounds. In Arabidopsis, the C-6 oxidation of many brassinosteroids (but not all) is catalyzed by a steroid-6-oxidase encoded by the AtBR6Ox gene. This protein has characteristics of cytochrome P450 (consensus heme-binding sequence, N-terminal hydrophobic anchor-domain to the endoplasmic reticulum) and is designated CYP85A1 [PMID 11402205]. This steroid -6-oxidase has a broad substrate specificity and, when expressed in yeast, can catalyze the conversion of 6-deoxoteasterone to teasterone, 3-dehydro-6-deoxoteasterone to 3-dehydroteasterone, 6-deoxothyphasterol to typhasterol and 6-deoxocastasterone to castasterone [PMID 11402205]. At the time of this review the enzyme has not been purified.
16. 6-deoxoteasterone + dioxygen + a reduced [NADPH-hemoprotein reductase] => 6-hydroxyteasterone + H2O + an oxidized [NADPH-hemoprotein reductase] (EC 1.14.14; RXN-11536)
   enzyme: 6-deoxoteasterone 6-oxidase, encoded by CYP85A2 (AT3G30180); evidence: PMID 12529536, 18685225. Note: CYP85A2 is a multi-functional enzyme. First it was found to be a brassinosteroid C-6 oxidase [PMID 12529536]. Using a yeast transformation system, CYP85A2 was found to catalyze multiple steps in brassinosteroid biosynthesis, specifically C-6 oxidation of 6-deoxoteasterone to teasterone, 3-dehydro-6-deoxoteasterone to 3-dehydroteasterone, 6-deoxotyphasterol to typhasterol, and 6-deoxocastasterone to castasterone. CYP85A2 is a stronger C-6 oxidase than its homolog CYP85A1. In addition to be a brassinosteroid C-6 oxidase, CYP85A2 was shown to be a brassinolide synthase catalyzing the last lactonization step in brassinosteroid biosynthesis [PMID 16024588, 15710611]. In a most recent publication [PMID 18685225], CYP85A2 was found to be able to convert teasterone and typhasterol to 7-ox-teasterone and 7-ox-typhasterol respectively. It indicated that CYP85A2 also catalyzes lactonization reactions of teasterone and typhasterol. Both 7-ox-teasterone and 7-ox-typhasterol were detected in Arabidopsis and were found more active than teasterone and typhasterol on stimulating hypocotyl elongation.
   enzyme: 6-deoxoteasterone 6-oxidase, encoded by CYP85A1 (AT5G38970); evidence: PMID 11402205. Note: The biosynthesis of brassinosteroids is branched two parallel pathways, the early and late C-6 oxidation pathways according to the C-6 oxidation status of the compounds. In Arabidopsis, the C-6 oxidation of many brassinosteroids (but not all) is catalyzed by a steroid-6-oxidase encoded by the AtBR6Ox gene. This protein has characteristics of cytochrome P450 (consensus heme-binding sequence, N-terminal hydrophobic anchor-domain to the endoplasmic reticulum) and is designated CYP85A1 [PMID 11402205]. This steroid -6-oxidase has a broad substrate specificity and, when expressed in yeast, can catalyze the conversion of 6-deoxoteasterone to teasterone, 3-dehydro-6-deoxoteasterone to 3-dehydroteasterone, 6-deoxothyphasterol to typhasterol and 6-deoxocastasterone to castasterone [PMID 11402205]. At the time of this review the enzyme has not been purified.
   follows step 6
17. 6-hydroxyteasterone + a reduced [NADPH-hemoprotein reductase] + dioxygen => teasterone + an oxidized [NADPH-hemoprotein reductase] + H2O (EC 1.14.19; RXN-16172)
   enzyme: 6-hydroxyteasterone 6-dehydrogenase, encoded by CYP85A2 (AT3G30180); evidence: PMID 12529536, 18685225. Note: CYP85A2 is a multi-functional enzyme. First it was found to be a brassinosteroid C-6 oxidase [PMID 12529536]. Using a yeast transformation system, CYP85A2 was found to catalyze multiple steps in brassinosteroid biosynthesis, specifically C-6 oxidation of 6-deoxoteasterone to teasterone, 3-dehydro-6-deoxoteasterone to 3-dehydroteasterone, 6-deoxotyphasterol to typhasterol, and 6-deoxocastasterone to castasterone. CYP85A2 is a stronger C-6 oxidase than its homolog CYP85A1. In addition to be a brassinosteroid C-6 oxidase, CYP85A2 was shown to be a brassinolide synthase catalyzing the last lactonization step in brassinosteroid biosynthesis [PMID 16024588, 15710611]. In a most recent publication [PMID 18685225], CYP85A2 was found to be able to convert teasterone and typhasterol to 7-ox-teasterone and 7-ox-typhasterol respectively. It indicated that CYP85A2 also catalyzes lactonization reactions of teasterone and typhasterol. Both 7-ox-teasterone and 7-ox-typhasterol were detected in Arabidopsis and were found more active than teasterone and typhasterol on stimulating hypocotyl elongation.
   enzyme: 6-hydroxyteasterone 6-dehydrogenase, encoded by CYP85A1 (AT5G38970); evidence: PMID 11402205. Note: The biosynthesis of brassinosteroids is branched two parallel pathways, the early and late C-6 oxidation pathways according to the C-6 oxidation status of the compounds. In Arabidopsis, the C-6 oxidation of many brassinosteroids (but not all) is catalyzed by a steroid-6-oxidase encoded by the AtBR6Ox gene. This protein has characteristics of cytochrome P450 (consensus heme-binding sequence, N-terminal hydrophobic anchor-domain to the endoplasmic reticulum) and is designated CYP85A1 [PMID 11402205]. This steroid -6-oxidase has a broad substrate specificity and, when expressed in yeast, can catalyze the conversion of 6-deoxoteasterone to teasterone, 3-dehydro-6-deoxoteasterone to 3-dehydroteasterone, 6-deoxothyphasterol to typhasterol and 6-deoxocastasterone to castasterone [PMID 11402205]. At the time of this review the enzyme has not been purified.
18. campestanol + dioxygen + a reduced electron acceptor => (6α)-hydroxycampestanol + H2O + an oxidized electron acceptor (EC 1.14.99; RXN-713)
   no enzyme is linked to this step in the database
   follows step 4
19. (6α)-hydroxycampestanol + an oxidized electron acceptor => 6-oxocampestanol + a reduced electron acceptor (RXN-714)
   no enzyme is linked to this step in the database
20. 6-oxocampestanol + dioxygen + a reduced [NADPH-hemoprotein reductase] => cathasterone + H2O + an oxidized [NADPH-hemoprotein reductase] (EC 1.14.14.178; RXN-715)
   enzyme: 6-oxocampestanol 22α-hydroxylase, encoded by CYP90B1 (AT3G50660); evidence: PMID 16460510, 11489171, 11319239, 12350224. Note: In Arabidopsis DWF4 encodes a cytochrome P450 monooxygenases described as a steroid 22α hydroxylase [PMID 11489171]. The phenotype of Arabidopsis dwf4 mutant plants, shown to accumulate 22α-hydroxylated precursors, is rescued by feeding of 22α-hydroxylated brassinosteroids to the mutant plants. Similarly, the ectopic overexpression of the DWF4 cDNA [PMID 11489171] increases the levels of 22α-hydroxylated brassinosteroids. Brassinazole, a triazole-type brassinosteroid biosynthesis inhibitor inducing dwarfism in various plant species, was shown to inhibit hydroxylation of brassinosteroids at position C-22 by binding the DWF4 protein. Key notes on the enzyme: Addition of brassinazole to the E.coli-expressed recombinant DWF4 protein induced a type II absorbance shift of the heme Soret band from 416 to 421 nm, indicating that the triazole group of brassinazole directly coordinates with the heme iron of DWF4. The dissociation constant Kd for brassinazole is 1.05 μM [PMID 11319239]. Similarly, the triazole-type fungicide triadimefon was shown to induce a brassinosteroid-deficient phenotype and to bind the DWF4 protein (Kd=2.5 μM) [PMID 12350224]. In both experiments, the recombinant DWF4 proteins was unable to catalyze the conversion of campesterol to its hydroxylated form. The lack of electron-transport system (NADPH-cytochrome P450 reductase, cytochrome b5, NADH- cytochrome b5 reductase) in E.coli was postulated to be the cause of this observation [PMID 12350224, 11319239]. In a recent report, however, the gene was reported to have been expressed in E. coli from which it was partially purified [PMID 16460510]. The recombinant protein was able to catalyze the hydroxylation of a variety of C27, C28 and C29 sterols: cholesterol (C27) was the best substrate, followed by campesterol (C28), while sitosterol (C29) was a poor substrate [PMID 16460510].
21. cathasterone + dioxygen + a reduced [NADPH-hemoprotein reductase] => teasterone + H2O + an oxidized [NADPH-hemoprotein reductase] (EC 1.14.14.147; RXN-716)
   enzyme: 3-epi-6-deoxocathasterone 23-monooxygenase, encoded by CYP90D1 (AT3G13730); evidence: PMID 17138693. Note: CYP90C1 and CYP90D1 were found to be brassinosteroid (BR) C-23 hydroxylases involved in BR biosynthesis. They are functional redundant. Double mutants displayed the characteristic BR-deficient dwarf phenotype which was not seen in neither of the single mutants. CYP90C1 and CYP90D1 were expressed in insect cells, respectively. The recombinant proteins in the microsomal fractions were assayed for substrate specificities and enzyme activities. CYP90C1 and 90D1 exhibited similar enzyme kinetics in the in vitro assays. Both enzymes had much higher activities with substrates 3-epi-6-deoxocathasterone, (22S,24R)-22-hydroxy-5alpha-ergostan-3-one, and (22S,24R)-22-hydroxyergost-4-en-3-one. On the other hand, (22S)-22-hydroxycampesterol and 6-deoxocathasterone were poor substrates. Between the two enzymes, CYP90D1 had lower substrate Kms and higher enzyme efficiencies as measured by Kcat/Km.
   enzyme: 3-epi-6-deoxocathasterone 23-monooxygenase, encoded by CYP90C1 (AT4G36380); evidence: PMID 17138693, 15703058. Note: Two Arabidopsis mutant lines (null alleles) rot3-1 and rot3-4 could only be rescued by exogenous application of castasterone or brassinolide. Moreover, these lines accumulate two brassinolide intermediates: typhasterol and 6-deoxotyphasterol [PMID 15703058]. It was therefore postulated that the product of this gene is likely to be involved in the conversion of TY to CS and 6-deoxo-TY to 6-deoxo-CS. CYP90C1 and CYP90D1 were later found to be brassinosteroid (BR) C-23 hydroxylases involved in BR biosynthesis [PMID 17138693]. They are functional redundant. Double mutants displayed the characteristic BR-deficient dwarf phenotype which was not seen in neither of the single mutants. CYP90C1 and CYP90D1 were expressed in insect cells, respectively. The recombinant proteins in the microsomal fractions were assayed for substrate specificities and enzyme activities. CYP90C1 and 90D1 exhibited similar enzyme kinetics in the in vitro assays. Both enzymes had much higher activities with substrates 3-epi-6-deoxocathasterone, (22S,24R)-22-hydroxy-5alpha-ergostan-3-one, and (22S,24R)-22-hydroxyergost-4-en-3-one. On the other hand, (22S)-22-hydroxycampesterol and 6-deoxocathasterone were poor substrates. Between the two enzymes, CYP90D1 had lower substrate Kms and higher enzyme efficiencies as measured by Kcat/Km.
   enzyme: cathasterone 23α-hydroxylase, encoded by CYP90A1 (AT5G05690); evidence: PMID 8612270
22. teasterone + a reduced [NADPH-hemoprotein reductase] + dioxygen => 3-dehydroteasterone + an oxidized [NADPH-hemoprotein reductase] + H2O (EC 1.14.19.79; RXN-717)
   no enzyme is linked to this step in the database
   follows step 17
23. 3-dehydroteasterone + a reduced electron acceptor => typhasterol + an oxidized electron acceptor (EC 1.1.99; RXN-718)
   no enzyme is linked to this step in the database
   follows step 15
24. typhasterol + dioxygen + a reduced [NADPH-hemoprotein reductase] => castasterone + H2O + an oxidized [NADPH-hemoprotein reductase] (EC 1.14.14; RXN-719)
   enzyme: typhasterol C-23 hydroxylase, encoded by CYP90D1 (AT3G13730); evidence: PMID 17138693. Note: CYP90C1 and CYP90D1 were found to be brassinosteroid (BR) C-23 hydroxylases involved in BR biosynthesis. They are functional redundant. Double mutants displayed the characteristic BR-deficient dwarf phenotype which was not seen in neither of the single mutants. CYP90C1 and CYP90D1 were expressed in insect cells, respectively. The recombinant proteins in the microsomal fractions were assayed for substrate specificities and enzyme activities. CYP90C1 and 90D1 exhibited similar enzyme kinetics in the in vitro assays. Both enzymes had much higher activities with substrates 3-epi-6-deoxocathasterone, (22S,24R)-22-hydroxy-5alpha-ergostan-3-one, and (22S,24R)-22-hydroxyergost-4-en-3-one. On the other hand, (22S)-22-hydroxycampesterol and 6-deoxocathasterone were poor substrates. Between the two enzymes, CYP90D1 had lower substrate Kms and higher enzyme efficiencies as measured by Kcat/Km.
   enzyme: typhasterol C-23 hydroxylase, encoded by CYP90C1 (AT4G36380); evidence: PMID 17138693, 15703058. Note: Two Arabidopsis mutant lines (null alleles) rot3-1 and rot3-4 could only be rescued by exogenous application of castasterone or brassinolide. Moreover, these lines accumulate two brassinolide intermediates: typhasterol and 6-deoxotyphasterol [PMID 15703058]. It was therefore postulated that the product of this gene is likely to be involved in the conversion of TY to CS and 6-deoxo-TY to 6-deoxo-CS. CYP90C1 and CYP90D1 were later found to be brassinosteroid (BR) C-23 hydroxylases involved in BR biosynthesis [PMID 17138693]. They are functional redundant. Double mutants displayed the characteristic BR-deficient dwarf phenotype which was not seen in neither of the single mutants. CYP90C1 and CYP90D1 were expressed in insect cells, respectively. The recombinant proteins in the microsomal fractions were assayed for substrate specificities and enzyme activities. CYP90C1 and 90D1 exhibited similar enzyme kinetics in the in vitro assays. Both enzymes had much higher activities with substrates 3-epi-6-deoxocathasterone, (22S,24R)-22-hydroxy-5alpha-ergostan-3-one, and (22S,24R)-22-hydroxyergost-4-en-3-one. On the other hand, (22S)-22-hydroxycampesterol and 6-deoxocathasterone were poor substrates. Between the two enzymes, CYP90D1 had lower substrate Kms and higher enzyme efficiencies as measured by Kcat/Km.
   follows step 13
25. castasterone + a reduced [NADPH-hemoprotein reductase] + dioxygen => brassinolide + an oxidized [NADPH-hemoprotein reductase] + H2O (EC 1.14.14.180; RXN-720)
   enzyme: brassinolide synthase, encoded by CYP85A2 (AT3G30180); evidence: PMID 12529536, 18685225. Note: CYP85A2 is a multi-functional enzyme. First it was found to be a brassinosteroid C-6 oxidase [PMID 12529536]. Using a yeast transformation system, CYP85A2 was found to catalyze multiple steps in brassinosteroid biosynthesis, specifically C-6 oxidation of 6-deoxoteasterone to teasterone, 3-dehydro-6-deoxoteasterone to 3-dehydroteasterone, 6-deoxotyphasterol to typhasterol, and 6-deoxocastasterone to castasterone. CYP85A2 is a stronger C-6 oxidase than its homolog CYP85A1. In addition to be a brassinosteroid C-6 oxidase, CYP85A2 was shown to be a brassinolide synthase catalyzing the last lactonization step in brassinosteroid biosynthesis [PMID 16024588, 15710611]. In a most recent publication [PMID 18685225], CYP85A2 was found to be able to convert teasterone and typhasterol to 7-ox-teasterone and 7-ox-typhasterol respectively. It indicated that CYP85A2 also catalyzes lactonization reactions of teasterone and typhasterol. Both 7-ox-teasterone and 7-ox-typhasterol were detected in Arabidopsis and were found more active than teasterone and typhasterol on stimulating hypocotyl elongation.
   follows step 11

Genes (8): DET2, DWF4, CYP90D1, ROT3, CPD, BR6OX2, BR6OX1, CYP724A1
